TAC3
Organism: Homo sapiens

Complexes listed under this subunit:
- TAC3 [Guide2Pharma; PMID 11226387, 7682062, 2176308, 1312036, 9190866]